STO 609
Homo sapiens, Comparative Toxicogenomics Database, MeSH C458525

STO 609 results in increased expression of mRNA:
- CXCL8, CYP1A1, CYP1B1, ITGB7 (PMID 18755850)

STO 609 results in decreased expression of protein:
- AHR (PMID 18755850)

STO 609 results in decreased phosphorylation of protein:
- AKT1S1 (PMID 28634229)

STO 609 results in decreased activity of protein:
- CAMKK2 (PMID 18482975)

STO 609 results in increased activity of protein:
- CYP1A1 (PMID 18755850)

STO 609 results in increased expression of protein:
- CYP1A1 (PMID 18755850)

STO 609 results in decreased susceptibility to protein:
- F2 (PMID 21145922)

Interactions in context:
- STO 609 inhibits the reaction [caryophyllene results in increased phosphorylation of ACACA protein] (PMID 27234712)
- STO 609 inhibits the reaction [S-allylcysteine results in increased phosphorylation of ACACA protein] (PMID 23465592)
- AHR protein affects the reaction [STO 609 results in increased activity of CYP1A1 protein] (PMID 18755850)
- AHR protein affects the reaction [STO 609 results in increased expression of CYP1A1 protein] (PMID 18755850)
- STO 609 binds to and affects the localization of AHR protein (PMID 18755850)
- PX-866 promotes the reaction [STO 609 results in decreased phosphorylation of AKT1 protein] (PMID 28634229)
- STO 609 inhibits the reaction [[Calcium co-treated with Ionomycin] results in increased phosphorylation of AKT1 protein] (PMID 28634229)
- STO 609 promotes the reaction [PX-866 results in decreased phosphorylation of AKT1 protein] (PMID 28634229)
- [STO 609 co-treated with MK 2206] results in decreased phosphorylation of AKT1S1 protein (PMID 28634229)
- STO 609 results in increased phosphorylation of and results in increased activity of CAMK1 protein (PMID 18755850)
- STO 609 inhibits the reaction [Calcitriol affects the localization of CAMP protein] (PMID 19748465)
- STO 609 inhibits the reaction [Derp2 allergen, Dermatophagoides pteronyssinus results in increased secretion of CXCL8 protein] (PMID 30623574)
- 1,2-bis(2-aminophenoxy)ethane N,N,N',N'-tetraacetic acid acetoxymethyl ester inhibits the reaction [STO 609 results in increased activity of CYP1A1 protein] (PMID 18755850)
- 2-aminoethoxydiphenyl borate inhibits the reaction [STO 609 results in increased activity of CYP1A1 protein] (PMID 18755850)
- alpha-naphthoflavone inhibits the reaction [STO 609 results in increased expression of CYP1A1 mRNA] (PMID 18755850)
- KN 93 inhibits the reaction [STO 609 results in increased activity of CYP1A1 protein] (PMID 18755850)
- W 7 inhibits the reaction [STO 609 results in increased activity of CYP1A1 protein] (PMID 18755850)
- STO 609 inhibits the reaction [Genistein results in increased expression of CYP4F2 mRNA] (PMID 21205922)
- STO 609 inhibits the reaction [platycodin D inhibits the reaction [Glucose results in increased expression of FAS mRNA]] (PMID 23319015)
- Deoxyglucose promotes the reaction [STO 609 inhibits the reaction [Histamine results in increased phosphorylation of NOS2 protein]] (PMID 21145922)
- STO 609 inhibits the reaction [Histamine results in increased phosphorylation of NOS2 protein] (PMID 21145922)
- STO 609 inhibits the reaction [platycodin D inhibits the reaction [Glucose results in increased expression of SREBF1 mRNA]] (PMID 23319015)
- STO 609 inhibits the reaction [S-allylcysteine results in decreased expression of SREBF1 protein] (PMID 23465592)
- STK11 protein affects the susceptibility to STO 609 (PMID 21145922)
- STO 609 inhibits the reaction [Ionomycin results in increased phosphorylation of STK11 protein] (PMID 33124469)

Effects on cell and tissue processes:
- STO 609 results in increased apoptotic process, in Ovary, Cell Line, Tumor (PMID 28634229)
- STO 609 results in decreased calmodulin dependent kinase signaling pathway, in Osteoblasts, Cell Line, Tumor (PMID 27558804)
- STO 609 results in decreased cell growth, in Ovary, Cell Line, Tumor (PMID 28634229)
- STO 609 inhibits the reaction [caryophyllene inhibits the reaction [Palmitic Acid results in increased lipid biosynthetic process]], in Hep G2 Cells, Intracellular Space (PMID 27234712)
- STO 609 promotes the reaction [Cadmium Chloride results in increased positive regulation of apoptotic process], in Osteoblasts, Cell Line, Tumor (PMID 27558804)
- STO 609 promotes the reaction [Cadmium Chloride results in increased positive regulation of ERK1 and ERK2 cascade], in Osteoblasts, Cell Line, Tumor (PMID 27558804)
